Reaction: Alanyl-Arginyl-Glycine (MNXM744599) [side 1] = Alanyl-Arginyl-Glycine (MNXM744599) [side 2]
Mass and charge balanced. Transport between compartments.

The same reaction in each source database:
- BiGG: Alanyl-Arginyl-Glycine [model boundary] = Alanyl-Arginyl-Glycine [extracellular]

Names: Exchange of AlaArgGly

Source identifiers: BiGG EX_alaarggly_e
MetaNetX MNXR156672
